Aeruginopeptin 95A (cpd11385) in ModelSEED biochemistry

formula C56H75N9O17, charge 0, mass 1145.0; SMILES CC[C@H](C)[C@@H]1NC(=O)[C@H](Cc2ccccc2)N(C)C(=O)[C@H]([C@@H](C)O)N2C(=O)[C@H](CC[C@H]2O)NC(=O)[C@H](Cc2ccc(O)cc2)NC(=O)[C@@H](NC(=O)[C@H](CCC(N)=O)NC(=O)[C@@H](NC(=O)[C@H](O)Cc2ccc(O)cc2)[C@@H](C)O)[C@@H](C)OC1=O; InChIKey BIEZHRIRLVWXFT-FDAUJORUSA-N

KEGG C15744; MetaCyc CPD-10382

Formed in:
- H2O [inside] + ATP [inside] + Aeruginopeptin 95A [outside] => ADP [inside] + Phosphate [inside] + H+ [inside] + Aeruginopeptin 95A [inside] (rxn18605, EC 3.6.3.23)